Organism: Citrobacter koseri (strain ATCC BAA-895 / CDC 4225-83 / SGSC4696)

Member: Cytochrome c-552, gene nrfA (CKO_03814), UniProt A8AN26, EC 1.7.2.2
  6 Fe(III)-[cytochrome c] + NH4(+) + 2 H2O = 6 Fe(II)-[cytochrome c] + nitrite + 8 H(+) [RHEA:13089]
  Cofactors: Ca(2+), heme c
  Location: Periplasm
  Function: Catalyzes the reduction of nitrite to ammonia, consuming six electrons in the process.
  Evidence for the pathway: by sequence model

Pathway: nitrate reduction (assimilation) (nitrogen metabolism) in Citrobacter koseri (strain ATCC BAA-895 / CDC 4225-83 / SGSC4696).
